# FABP12
Organism: Homo sapiens
Identifier: A6NFH5
Protein name: Fatty acid-binding protein 12

Regulation collected from pathway and interaction resources:
AR (Androgen receptor) regulates transcription of FABP12 [HTRIdb; PMID 20610535]

Intercellular roles and location: intracellular, receptor